Primary-amine oxidase (Amine oxidase, aoc2, UniProt F1R2V0)

Organism: not recorded
EC: 1.4.3.-

Reactions catalysed:
Phenylethylamine + Oxygen + Water <=> Phenylacetaldehyde + Ammonia + Hydrogen peroxide
Tyramine + Water + Oxygen => 4-Hydroxyphenylacetaldehyde + Ammonia + Hydrogen peroxide
Dopamine + Water + Oxygen => 3,4-Dihydroxyphenylacetaldehyde + Ammonia + Hydrogen peroxide